Organism: Homo sapiens

Regulation collected from pathway and interaction resources:
- AR (Androgen receptor) regulates transcription of [this gene product] [ARACNe-GTEx, HTRIdb, ReMap, DoRothEA confidence C; PMID 20610535]
- Binding partners, no direction known: CCDC85B [HPRD, SPIKE; PMID 16189514]

Intercellular roles and location: intracellular

Target: FAM13C
Identifier: Q8NE31
Protein name: Protein FAM13C